MNXR201077: reaction in the MetaNetX namespace

Reaction: L-seryl-[protein] (MNXM1091328) + hexanoyl-CoA (MNXM1103616) = O-hexanoyl-L-seryl-[protein] (MNXM1563267) + CoA (MNXM727276)
Not balanced or not checked.
Compounds:
- L-seryl-[protein] (MNXM1091328; rheaG:9863)
- hexanoyl-CoA (MNXM1103616; chebi:62620), C27H42N7O17P3S, charge -4, SMILES CCCCCC(=O)SCCNC(=O)CCNC(=O)[C@H](O)C(C)(C)COP(=O)([O-])OP(=O)([O-])OC[C@H]1O[C@@H](N2C=NC3=C2N=CN=C3N)[C@H](O)[C@@H]1OP(=O)([O-])[O-]
- O-hexanoyl-L-seryl-[protein] (MNXM1563267; rheaG:17463)
- CoA (MNXM727276; chebi:57287), C21H32N7O16P3S, charge -4, SMILES CC(C)(COP(=O)([O-])OP(=O)([O-])OC[C@H]1O[C@@H](N2C=NC3=C2N=CN=C3N)[C@H](O)[C@@H]1OP(=O)([O-])[O-])[C@@H](O)C(=O)NCCC(=O)NCCS

The same reaction in each source database:
- Rhea 68284: hexanoyl-CoA + L-seryl-[protein] = O-hexanoyl-L-seryl-[protein] + CoA
